A KEGG ortholog group

Functional classification
- KEGG Orthology (KO) > Brite Hierarchies > Protein families: genetic information processing > Transcription factors
- KEGG Orthology (KO) > Brite Hierarchies > Protein families: signaling and cellular processes > Nuclear receptors
- Transcription factors > Eukaryotic type > Zinc finger > Cys4 germ cell nuclear factor
- Nuclear receptors > 6. Germ cell nuclear factor > 6A. Germ cell nuclear factor receptor

This ortholog is nuclear receptor subfamily 6 group A.
KEGG ortholog K09185
Symbol: NR6AN

Genes in model organisms
- Drosophila melanogaster (fruit fly): Hr4
- Caenorhabditis elegans (nematode): nhr-91

References
- King-Jones K et al. The ecdysone-induced DHR4 orphan nuclear receptor coordinates growth and maturation in Drosophila. Cell 121:773-84 (2005) PMID:15935763
